Curated chemical-gene interactions, Comparative Toxicogenomics Database
Organism: Cyprinus carpio

The compound results in increased expression of mRNA:
- CYP1A1 (PMID 15683183)

Compound: Herbicides (MeSH D006540)
